Intracellular signaling pathways of A7nAchR in anti-inflammatory response
The Protective Effect of Alpha 7 Nicotinic Acetylcholine Receptor Activation on Critical Illness and Its Mechanism. Chao REN, et al. Int J Biol Sci. 2017;13(1):46-56. PMC5264260, F2

The intracellular signaling pathways of α7nAchR in anti-inflammatory response. Acetylcholine (Ach), released from the terminal of synapsis, is a primary endogenous agonist of α7nAchR and exerts anti-inflammatory effect by activating α7nAchR. Activated cytomembrane α7nAchR inhibits the production of pro-inflammatory cytokines mainly through blocking nuclear factor-κB (NF-κB) activity, which may involve multiple intracellular cascades. Janus kinase 2 (JAK2)-signal transducer and activator of transcription 3 (STAT3) pathway represent a typical anti-inflammatory cascade for α7nAchR which can be blocked by AG490, a selective antagonist of JAK2. Phosphorylated STAT3 suppresses the dissociation between IκB and NF-κB, and subsequently inhibits the activation of NF-κB. Activated STAT3 also up-regulates the expression of suppressor of cytokine signaling 3 (SOCS3) and interleukin-1 receptor-associated kinase M (IRAK-M), both are essential for anti-inflammatory reaction. IRAK-M can negatively regulate Toll-like receptor (TLR) activity by preventing the dissociation of active IRAKs (IRAK-1 and IRAK-4) from MyD88 and subsequently bonding with TNF receptor-associated factor 6 (TRAF6), thus it can interfere active TLR downstream signalings and inhibit the expression of pro-inflammatory cytokines. Synergistically, PI3K-Akt pathway can attenuate the pro-inflammatory cytokine production when activated by α7nAchR agonists. Mitochondria are reported to express α7nAchR. Intra-cellular acetylcholine can inhibit production of IL-1β and HMGB1 by suppressing release of mitochondrial DNA and inhibiting activation of NACHT, LRR and PYD domains-containing protein 3 (NLRP3) inflammasome.

Candidate Homo sapiens genes, from OCR of the figure and alias matching: TLR4, MYD88, IRAK4, STAT3, IL1B, HMGB1
